Homoserine O-acetyltransferase (gene METXA, UniProt Q2NGH9, HMDBP13996); also called HAT, Homoserine transacetylase, HTA

Organism: Methanosphaera stadtmanae DSM 3091
EC: 2.3.1.31
Specific function: Transfers an acetyl group from acetyl-CoA to L-homoserine, forming acetyl-L-homoserine.
Domains: Abhydrolase_1 (PF00561), CBS (PF00571)

Pathways
Biosynthesis of amino acids (map01230); Biosynthesis of secondary metabolites (map01110); Cysteine and methionine metabolism (map00270); L-methionine biosynthesis via de novo pathway; Sulfur metabolism (map00920)

Gene Ontology
Biological process: methionine biosynthetic process
Cellular component: cytoplasm
Molecular function: homoserine O-acetyltransferase activity

References
PMID 16385054, PMID 28581482